Pathway figure: VDAC1 function in cell death
Paper: Voltage-Dependent Anion Channel 1 As an Emerging Drug Target for Novel Anti-Cancer Therapeutics. Varda Shoshan-Barmatz, et al. Front Oncol. 2017;7:154. PMC5534932, Figure 3

Caption: VDAC1 function in cell death. Different models proposed for the release of apoptogenic proteins, such as Cyto c (gold balls) and apoptosis-inducing factor (AIF), from the mitochondrial inter-membrane space to the cytosol, leading to apoptosis. These models include (a) VDAC1 closure and outer mitochondrial membrane (OMM) rupture serving as the Cyto c release pathway—prolonged VDAC1 closure leads to mitochondrial matrix swelling and OMM rupture, resulting in the appearance of a non-specific release pathway for apoptogenic proteins; (b) a permeability transition pore (PTP) provides the apoptogenic protein release pathway—a large conductance pore-forming complex, the PTP, composed of VDAC1 in the OMM, adenine nucleotide translocase in the inner mitochondrial membrane (IMM), and cyclophilin D (CyD) in the matrix, allows apoptogenic protein release; (c) Bax activation, followed by its oligomerization, results in OMM permeabilization—upon apoptosis induction, Bax becomes associated with mitochondria as a large oligomer/complex forming a Cyto c-conducting channel in the OMM; (d) a pore is formed by oligomerized forms of Bax and Bak—Bax/Bak oligomerization, supposedly activated by BH3-only proteins (e.g., Bid), results in OMM permeabilization and Cyto c release; (e) a Bax- and VDAC1-based hetro-oligomer mediates Cyto c release—the interaction of pro-apoptotic proteins (Bax/Bak) with VDAC1 forms a cytochrome c (Cyto c) release pathway; (f) mitochondrial apoptosis-inducing channel (MAC) as the release pathway—MAC offers a high-conductance channel and a putative Cyto c release channel; (g) oligomeric VDAC1 as a channel for the release of apoptotic proteins—a protein-conducting channel is formed within a VDAC1 homo-oligomer, allowing Cyto c release and apoptotic cell death; (h) mitochondrial Ca2+ overload induces apoptosis—following Ca2+ overload in the matrix, Ca2+ transport mediated by VDAC1 across the OMM and by the mitochondrial Ca2+ uniporter (MCU) in the IMM leads to dissipation of the membrane potential, mitochondria swelling, PTP opening, Cyto c release, and apoptotic cell death. PTP opening is also accompanied by an efflux of the accumulated Ca2+ into the cytosol.
